Thiamine diphosphate biosynthesis in Burkholderia mallei (strain NCTC 10247)

Class: Cofactor biosynthesis

Member: Phosphomethylpyrimidine synthase, gene thiC (BMA10247_0482), UniProt A3MIG6, EC 4.1.99.17
  5-amino-1-(5-phospho-beta-D-ribosyl)imidazole + S-adenosyl-L-methionine = 4-amino-2-methyl-5-(phosphooxymethyl)pyrimidine + CO + 5'-deoxyadenosine + formate + L-methionine + 3 H(+) [RHEA:24840]
  Cofactors: [4Fe-4S] cluster
  Function: Catalyzes the synthesis of the hydroxymethylpyrimidine phosphate (HMP-P) moiety of thiamine from aminoimidazole ribotide (AIR) in a radical S-adenosyl-L-methionine (SAM)-dependent reaction.
  Evidence for the pathway: by sequence model
